Pathway figure: Therapeutic Effect of SCFA-Mediated Regulation of the Intestinal Environment on Obesity
Paper: The Therapeutic Effect of SCFA-Mediated Regulation of the Intestinal Environment on Obesity. Huimin You, et al. Front Nutr. 2022;9:886902. PMC9157426, F3
Candidate Homo sapiens genes, from OCR of the figure and alias matching: ACE, PYY, ANGPTL4

Caption: Activation depends on SCFA-associated receptors to maintain intestinal function and alleviate metabolic disorders: (1) Extracellular, SCFA-sensing G-protein-coupled receptors (GPCRs) are activated to recruit and bind downstream effector proteins (e.g., G proteins, β-arrestin, etc.), which then function in vivo through the cAMP signaling pathway, ERK signaling pathway 1/2, and calcium ion signaling pathway. (2) The activation of GPR43 and GPR41 receptors on intestinal endocrine cells is closely related to the regulation of metabolic disorders. After activation, GLP-1 can be stimulated, the secretion of PPY maintains glucose homeostasis, and the activation of SCFA transporters MCT and SMCT can promote the entry of SCFA into intestinal epithelial cells and regulate genes related to fat metabolism. Activation of these SCFA-dependent receptors is particularly important for fat storage, oxidation, inflammation, and thermogenesis.
